NUP170 (SGD:S000000175)
Organism: Saccharomyces cerevisiae S288C
Type: Gene Ontology causal activity model

Annotated activities:
- NUP170 has chromatin binding; occurs in chromosome, subtelomeric region [mutant phenotype: PMID 23452847]
- NUP170 acts in heterochromatin formation [mutant phenotype: PMID 23452847]
- NUP170 acts in chromosome segregation [mutant phenotype: PMID 11290711]
- NUP170 acts in telomere tethering at nuclear periphery [mutant phenotype: PMID 23452847]
- NUP170 acts in subtelomeric heterochromatin formation [mutant phenotype: PMID 23452847, PMID 42872977]
- NUP170 acts in nuclear pore complex assembly [genetic interaction: PMID 19414608, PMID 20498018]
- NUP170 acts in protein localization to nuclear inner membrane [mutant phenotype: PMID 16929305, PMID 21659568]
- NUP170 has promoter-specific chromatin binding [direct assay: PMID 23452847]
- NUP170 has protein-containing complex binding; input RSC-type complex [direct assay: PMID 23452847]
- NUP170 has structural constituent of nuclear pore [genetic interaction, mutant phenotype: PMID 12509452, PMID 17418788, PMID 19414606, PMID 19414608, PMID 20498018]
Other statements:
- NUP170 (part of nuclear pore inner ring) [direct assay: PMID 18046406]
- NUP170 (part of nuclear pore) [direct assay: PMID 10684247]